Pathway: L-tryptophan biosynthesis
Organism: Blochmanniella pennsylvanica (strain BPEN)

Class: Amino-acid biosynthesis

Sub-pathway: L-tryptophan from chorismate
Step 2 of 5: Anthranilate phosphoribosyltransferase, gene trpD (BPEN_440), UniProt Q494D8, EC 2.4.2.18
  N-(5-phospho-beta-D-ribosyl)anthranilate + diphosphate = 5-phospho-alpha-D-ribose 1-diphosphate + anthranilate [RHEA:11768]
  Cofactors: Mg(2+)
  Function: Catalyzes the transfer of the phosphoribosyl group of 5-phosphorylribose-1-pyrophosphate (PRPP) to anthranilate to yield N-(5'-phosphoribosyl)-anthranilate (PRA).
  Evidence for the pathway: by sequence model
Step 5 of 5: Tryptophan synthase beta chain, gene trpB (BPEN_442), UniProt Q492N6, EC 4.2.1.20
  (1S,2R)-1-C-(indol-3-yl)glycerol 3-phosphate + L-serine = D-glyceraldehyde 3-phosphate + L-tryptophan + H2O [RHEA:10532]
  Cofactors: pyridoxal 5'-phosphate
  Evidence for the pathway: by sequence model
